Pathway: IMP biosynthesis via de novo pathway
Organism: Campylobacter lari (strain RM2100 / D67 / ATCC BAA-1060)

Class: Purine metabolism

Sub-pathway: 5-amino-1-(5-phospho-D-ribosyl)imidazole from N(2)-formyl-N(1)-(5-phospho-D-ribosyl)glycinamide
Step 1 of 2: Phosphoribosylformylglycinamidine synthase subunit PurL, gene purL (Cla_0547), UniProt B9KFP6, EC 6.3.5.3
  N(2)-formyl-N(1)-(5-phospho-beta-D-ribosyl)glycinamide + L-glutamine + ATP + H2O = 2-formamido-N(1)-(5-O-phospho-beta-D-ribosyl)acetamidine + L-glutamate + ADP + phosphate + H(+) [RHEA:17129]
  Location: Cytoplasm
  Function: Part of the phosphoribosylformylglycinamidine synthase complex involved in the purines biosynthetic pathway. Catalyzes the ATP-dependent conversion of formylglycinamide ribonucleotide (FGAR) and glutamine to yield formylglycinamidine ribonucleotide (FGAM) and glutamate. The FGAM synthase complex is composed of three subunits. PurQ produces an ammonia molecule by converting glutamine to glutamate. PurL transfers the ammonia molecule to FGAR to form FGAM in an ATP-dependent manner. PurS interacts with PurQ and PurL and is thought to assist in the transfer of the ammonia molecule from PurQ to PurL.
  Evidence for the pathway: by sequence model
